Sdhb, succinate dehydrogenase complex, subunit B, iron sulfur (Ip) (Mus musculus)

Lipid-related gene in the LIPID MAPS Proteome Database (LMP002598). Gene ID 67680. UniProt Q9CQA3.

Synonyms: 0710008N11Rik
Alternate names: succinate dehydrogenase [ubiquinone] iron-sulfur subunit, mitochondrial; ip; iron-sulfur subunit of complex II; succinate dehydrogenase complex subunit B
Map Location: 4 4 E1
EC Number: 1.3.5.1
Catalytic Activity: Succinate + a quinone = fumarate + a quinol.
Cofactor: Name=[2Fe-2S] cluster; Xref=ChEBI:CHEBI:49601; Evidence={ECO:0000250}; Note=Binds 1 [2Fe-2S] cluster. {ECO:0000250};
Cofactor: Name=[3Fe-4S] cluster; Xref=ChEBI:CHEBI:21137; Evidence={ECO:0000250}; Note=Binds 1 [3Fe-4S] cluster. {ECO:0000250};
Cofactor: Name=[4Fe-4S] cluster; Xref=ChEBI:CHEBI:49883; Evidence={ECO:0000250}; Note=Binds 1 [4Fe-4S] cluster. {ECO:0000250};
Function: Iron-sulfur protein (IP) subunit of succinate dehydrogenase (SDH) that is involved in complex II of the mitochondrial electron transport chain and is responsible for transferring electrons from succinate to ubiquinone (coenzyme Q). {ECO:0000250}.
Pathway: Carbohydrate metabolism; tricarboxylic acid cycle; fumarate from succinate (eukaryal route): step 1/1.
Similarity: Belongs to the succinate dehydrogenase/fumarate reductase iron-sulfur protein family. {ECO:0000305}.
Similarity: Contains 1 2Fe-2S ferredoxin-type domain. {ECO:0000255 PROSITE-ProRule:PRU00465}.
Similarity: Contains 1 4Fe-4S ferredoxin-type domain. {ECO:0000255 PROSITE-ProRule:PRU00711}.
Subcellular Location: Mitochondrion inner membrane {ECO:0000250}; Peripheral membrane protein {ECO:0000250}; Matrix side {ECO:0000250}.
Subunit: Component of complex II composed of four subunits: the flavoprotein (FP) SDHA, iron-sulfur protein (IP) SDHB, and a cytochrome b560 composed of SDHC and SDHD. {ECO:0000250}.
KEGG pathways: Alzheimer's disease; Huntington's disease; Non-alcoholic fatty liver disease (NAFLD); Parkinson's disease
GO function: 2 iron, 2 sulfur cluster binding (ISS); 3 iron, 4 sulfur cluster binding (ISS); 4 iron, 4 sulfur cluster binding (ISS); electron carrier activity (IEA); metal ion binding (IEA); succinate dehydrogenase (ubiquinone) activity (IEA); ubiquinone binding (ISS)
GO process: respiratory electron transport chain (IEA); succinate metabolic process (IEA); tricarboxylic acid cycle (IEA)
GO component: extracellular vesicular exosome (IEA); mitochondrial inner membrane (ISS); mitochondrial respiratory chain complex II (ISS); mitochondrion (IDA); respiratory chain complex II (IDA)
Domains: 2Fe-2S ferredoxin, iron-sulphur binding site; 2Fe-2S ferredoxin-type domain; 4Fe-4S ferredoxin, iron-sulphur binding, conserved site; 4Fe-4S ferredoxin-type, iron-sulphur binding domain; Alpha-helical ferredoxin; Beta-grasp domain; Succinate dehydogenase/fumarate reductase N-terminal; Succinate dehydrogenase/fumarate reductase iron-sulphur protein